MNXR113390: methanethiol:[Co(I) corrinoid protein] Co-methyltransferase

Reaction: hydrogen sulfide + Methyl-Co(III) corrinoid protein = Co(I) corrinoid protein + methanethiol
Mass and charge balanced.
Compounds:
- hydrogen sulfide (MNXM1366460; chebi:29919), HS, charge -1, SMILES [H][S-]
- Methyl-Co(III) corrinoid protein (MNXM5822; keggC:C06020), C20H3CoN4*21, charge 1, SMILES [*]/C1=C2/N=C(/C([*])=C3\N=C(/C([*])=C4\N([Co+]C)C([*])(C([*])([*])C4([*])[*])C4([*])N=C1C([*])([*])C4([*])[*])C([*])([*])C3([*])[*])C([*])([*])C2([*])[*]
- Co(I) corrinoid protein (MNXM5691; keggC:C06021), C19CoN4*21, charge 0, SMILES [*]/C1=C2/N=C(/C([*])=C3\N=C(/C([*])=C4\N([Co])C([*])(C([*])([*])C4([*])[*])C4([*])N=C1C([*])([*])C4([*])[*])C([*])([*])C3([*])[*])C([*])([*])C2([*])[*]
- methanethiol (MNXM652; chebi:16007), CH4S, charge 0, SMILES [H]SC([H])([H])[H]
EC numbers: 2.1.1.251 (methylated-thiol--coenzyme M methyltransferase)

The same reaction in each source database:
- KEGG R10001 (methanethiol:[Co(I) corrinoid protein] Co-methyltransferase): Methanethiol + Co(I) corrinoid protein <=> Hydrogen sulfide + Methyl-Co(III) corrinoid protein
- ModelSEED rxn39963 (methanethiol:[Co(I) corrinoid protein] Co-methyltransferase): MTTL + Corrinoid = H2S + Methylcorrinoid
